Curated chemical-gene interactions, Comparative Toxicogenomics Database
Organism: Rattus norvegicus

Effects on cell and tissue processes:
- Cannabidiol inhibits the reaction [[Streptozocin results in increased post-translational protein modification] which results in increased abundance of the compound], in Blood (PMID 31499052)
- [Streptozocin results in increased post-translational protein modification] which results in increased abundance of the compound, in Blood (PMID 31499052)

Compound: Fructosamine (MeSH D019270)
